Organism: Burkholderia mallei (strain NCTC 10229)

Sub-pathway: pyridoxal 5'-phosphate from pyridoxamine 5'-phosphate
Step 1 of 1: Pyridoxine/pyridoxamine 5'-phosphate oxidase, gene pdxH (BMA10229_A2494), UniProt A2S933, EC 1.4.3.5
  pyridoxamine 5'-phosphate + O2 + H2O = pyridoxal 5'-phosphate + H2O2 + NH4(+) [RHEA:15817]
  pyridoxine 5'-phosphate + O2 = pyridoxal 5'-phosphate + H2O2 [RHEA:15149]
  Cofactors: FMN
  Evidence for the pathway: by sequence model

Sub-pathway: pyridoxal 5'-phosphate from pyridoxine 5'-phosphate
Step 1 of 1: Pyridoxine/pyridoxamine 5'-phosphate oxidase, gene pdxH (BMA10229_A2494), UniProt A2S933, EC 1.4.3.5
  pyridoxamine 5'-phosphate + O2 + H2O = pyridoxal 5'-phosphate + H2O2 + NH4(+) [RHEA:15817]
  pyridoxine 5'-phosphate + O2 = pyridoxal 5'-phosphate + H2O2 [RHEA:15149]
  Cofactors: FMN
  Evidence for the pathway: by sequence model

Pathway: pyridoxal 5'-phosphate salvage (cofactor metabolism) in Burkholderia mallei (strain NCTC 10229).
